Type: protein
Organism: Homo sapiens

Targets:
- [this protein] up-regulates the activity of CCNB1 by dephosphorylation. PMID 25949173
- [this protein] up-regulates CDK1 by dephosphorylation at Tyr15, Thr14. PMID 19574738
- [this protein] up-regulates the activity of CDK1 by dephosphorylation at Tyr15, Thr14. PMID 24643073, PMID 17634129
- [this protein] up-regulates the activity of CyclinB/CDK1 (complex) by dephosphorylation at Thr14, Tyr15. PMID 10913154
- [this protein] down-regulates the activity of MAP3K5 by dephosphorylation. PMID 32518522

Regulator: CDC25C
Identifier: P30307
Protein name: M-phase inducer phosphatase 3